D-glycero-D-manno-heptose 7-phosphate biosynthesis in Helicobacter pylori (strain ATCC 700392 / 26695) (Campylobacter pylori)

Class: Carbohydrate biosynthesis

Sub-pathway: D-glycero-alpha-D-manno-heptose 7-phosphate and D-glycero-beta-D-manno-heptose 7-phosphate from sedoheptulose 7-phosphate
Step 1 of 1: Phosphoheptose isomerase, gene gmhA (HP_0857), UniProt O25528, EC 5.3.1.28
  2 D-sedoheptulose 7-phosphate = D-glycero-alpha-D-manno-heptose 7-phosphate + D-glycero-beta-D-manno-heptose 7-phosphate [RHEA:27489]
  Cofactors: Zn(2+)
  Location: Cytoplasm
  Evidence for the pathway: by sequence model
